acnR regulon
Corynebacterium glutamicum ATCC 13032, Abasy Atlas

Regulator gene: cg1738

Repressed targets (3):
- gat (cg1739), glutamine amidotransferase: weak evidence
- acnR (cg1738), TETR family transcriptional regulator: strong evidence
- acn (cg1737), aconitate hydratase: strong evidence
